# nuclear pore complex protein Nup98-Nup96
KEGG ortholog K14297
Symbol: NUP98, ADAR2, NUP116

[Pathways]
- Nucleocytoplasmic transport (map03013)
- Amyotrophic lateral sclerosis (map05014)
- Influenza A (map05164)

[Functional classification]
- KEGG Orthology (KO) > Brite Hierarchies > Protein families: genetic information processing > Messenger RNA biogenesis
- KEGG Orthology (KO) > Brite Hierarchies > Protein families: genetic information processing > Chromosome and associated proteins
- Messenger RNA biogenesis > Eukaryotic type > mRNA surveillance and transport factors > Transport factors > Nuclear pore complex
- Chromosome and associated proteins > Eukaryotic type > Centrosome formation proteins > Spindle formation proteins

[Genes in model organisms]
- Homo sapiens (human): NUP98
- Mus musculus (house mouse): Nup98
- Drosophila melanogaster (fruit fly): Nup98-96
- Caenorhabditis elegans (nematode): npp-10
- Saccharomyces cerevisiae (budding yeast): NUP100, NUP116
- Arabidopsis thaliana (thale cress): AT1G10390, AT1G59660, SAR3
- Rattus norvegicus (rat): Nup98
- Danio rerio (zebrafish): nup98
- Schizosaccharomyces pombe (fission yeast): nup189
- Oryza sativa japonica (Japanese rice): 4325429, 4331780, 4351597, 4351598

[Cross-references]
- GO: 0005487 0017056
- TC: 1.I.1.1

[References]
- Borrow J et al. The t(7;11)(p15;p15) translocation in acute myeloid leukaemia fuses the genes for nucleoporin NUP98 and class I homeoprotein HOXA9. Nat Genet 12:159-67 (1996) PMID:8563754
- Krull S et al. Nucleoporins as components of the nuclear pore complex core structure and Tpr as the architectural element of the nuclear basket. Mol Biol Cell 15:4261-77 (2004) doi:10.1091/mbc.E04-03-0165
- Ho AK et al. Assembly and preferential localization of Nup116p on the cytoplasmic face of the nuclear pore complex by interaction with Nup82p. Mol Cell Biol 20:5736-48 (2000) doi:10.1128/MCB.20.15.5736-5748.2000
